# C1d-C5a:C1y-*:C1a+C1a+O1a-C1a+C1a+O5a
KEGG reaction class RC02160 (atom-type changes at the reaction centre, the different atoms and the matched atoms)

Substrate-product pairs
- Acetone / (1E,4S,5E,7R)-Germacra-1(10),5-dien-11-ol
- Acetone / (+)-Columbianetin

Reactions
- (+)-Columbianetin + [Reduced NADPH---hemoprotein reductase] + Oxygen <=> Angelicin + [Oxidized NADPH---hemoprotein reductase] + Acetone + 2 H2O (R09002)
- (1E,4S,5E,7R)-Germacra-1(10),5-dien-11-ol + H2O <=> Geosmin + Acetone (R09487)

Orthologs
- germacradienol/geosmin synthase [EC:4.2.3.22 4.2.3.75 4.1.99.16] (K10187)
- angelicin synthase [EC:1.14.14.148] (K21715)
